Pathway figure: Sonic hedgehog signaling pathway
Paper: Pancreatic cancer microenvironment: a current dilemma. Burak Uzunparmak, et al. Clin Transl Med. 2019;8:2. PMC6333596, F2
Possible Homo sapiens genes, matched automatically to the figure's text: SHH, SMO, PTCH1, SUFU, GLI1, SOX2, CCND1
Possible Mus musculus genes, matched automatically to the figure's text: Shh, Smo, Ptch1, Sufu, Gli1, Sox2, Ccnd1

Caption: Sonic hedgehog signaling pathway. In the absence of sonic hedgehog ligand (Shh), the surface receptor Patched1 (PTCH1) inhibits Smoothened (SMO), resulting in sequestration of Gli1 in the cytosol by Suppressor of fused (SUFU). Binding of Shh to PTCH1 abolishes constitutive inhibition of SMO by PTCH1, leading to liberation of Gli1 from SUFU. Released Gli1, then, translocates to the nucleus, where it promotes gene expression. Sonic Hedgehog inhibitors IPI-926 (Saridegib) and Vismodegib block SMO activity
